Binding of plastoquinone B (QB) within D1 protein of Photosystem II leads to Decrease, Photosystem II efficiency
Key event relationship 3556, AOP-Wiki
Upstream event: Binding of plastoquinone B (QB) within D1 protein of Photosystem II
Downstream event: Decrease, Photosystem II efficiency

Taxa (evidence): Lemna minor (high), Chlamydomonas reinhardtii (high), Arabidopsis thaliana (high)
Life stages: All life stages (high)
Sex: Unspecific (high)

Part of:
- Binding to plastoquinone B site leading to decreased population growth rate via photosystem II inhibition (AOP 567)

Description:
Binding of a stressor to the QB site of the D1 protein directly interferes with electron transfer within Photosystem II by blocking plastoquinone binding and reduction. This disruption slows or prevents electron flow from QA to QB, leading to impaired charge separation efficiency and increased recombination reactions. As a result, the functional efficiency of Photosystem II is reduced, which is commonly observed as decreases in parameters such as quantum yield and maximum photochemical efficiency.

Evidence collection:
The literature was systematically filtered through a tiered process, where the AOP-helpFinder (v3.0) was applied to screening the initial candidate literature that related to the stressor-event and event-event relationships, followed by the Swift-Reviewer (Version 1.43.1063) to refine the corpus of evidence.

Weight of evidence:
The Key Event Relationship (KER) between binding at the Q_B site of the D1 protein and decreased Photosystem II (PSII) efficiency is strongly supported by structural, biochemical, and physiological evidence. Crystallographic analyses demonstrate that PSII-inhibiting herbicides bind specifically to the Q_B niche within the D1 protein, competitively blocking plastoquinone exchange and electron transfer from Q_A to Q_B (Broser et al., 2011). This disruption rapidly reduces photochemical efficiency, reflected by declines in Fv/Fm and impaired oxygen evolution (Maxwell & Johnson, 2000; Delieu & Walker, 1981). Mutational studies of D1 further confirm that alterations at the Q_B site modify herbicide sensitivity and PSII performance (Alfonso et al., 1996), establishing a direct mechanistic linkage.

Biological plausibility:
The biological plausibility of this key event relationship is high. The QB binding site of the D1 protein is a well-defined and essential component of Photosystem II, responsible for the binding and reduction of plastoquinone during photosynthetic electron transport (Lambreva et al., 2014; Velthuys, 1981). Binding of chemicals to this site is known to competitively inhibit plastoquinone exchange, thereby directly disrupting electron transfer from QA to QB (Battaglino et al., 2021; Zobnina et al., 2017). This mechanism leads to a rapid accumulation of reduced QA, increased charge recombination, and impaired stabilization of photochemical charge separation (Ermakova-Gerdes & Vermaas, 1998; Ohad & Hirschberg, 1992). Consequently, the efficiency of Photosystem II is reduced, which is consistently reflected by decreases in established photosynthetic performance metrics (Jansen et al., 1993). The direct structural and functional role of the QB site in electron transport provides a clear and mechanistically supported causal link between QB binding in the D1 protein and decreased Photosystem II efficiency (Nain-Perez et al., 2017; Zobnina et al., 2017).

Empirical evidence:
The empirical support of this KER is considered high.
Rationale: A large body of experimental evidence demonstrates strong incidence, dose, and temporal concordance between chemical binding or interference at the QB site of the D1 protein and reduced Photosystem II (PSII) efficiency across cyanobacteria, algae, aquatic plants, and higher plants. These effects are consistently observed for well-characterized PSII inhibitors, with relatively few inconsistencies.
Evidence:
Dose concordance: In isolated pea thylakoid membranes, QB site herbicides with higher inferred QB affinity (diuron, terbuthylazine, metribuzin) inhibited PSII electron transfer and fluorescence-based PSII performance at substantially lower concentrations than lower-affinity inhibitors (e.g., bentazon, metobromuron). Reported I50​ values were around 7–8 × 10−8M for diuron and 1–2 × 10−7 M for terbuthylazine/metribuzin, derived from both DPIP photoreduction (PSII activity) and OJIP fluorescence (1–Vj, reflecting QA reduction and QB site interference) (Battaglino, Grinzato and Pagliano, 2021).
Incidence concordance:
Direct inhibition of plastoquinone binding at the QB site leads to accumulation of reduced QA and impaired QA to QB electron transfer, which is consistently associated with reduced PSII efficiency in functional assays, including fluorescence-based measurements (Vermaas et al., 1984; Sundby et al., 1993; Broser et al., 2011).
Structural–functional concordance:
Crystallographic and molecular studies have shown that PSII inhibitors bind within the QB_BB​ pocket of the D1 protein, physically blocking plastoquinone exchange. This structural interference provides direct mechanistic evidence linking QB_BB​ binding to impaired PSII electron transport and decreased PSII efficiency (Broser et al., 2011; Zimmermann et al., 2006).
Genetic concordance:
Mutations in the D1 protein affecting the QB_BB​ region alter herbicide binding and are accompanied by changes in PSII electron transport efficiency and photochemical performance, supporting a causal relationship between perturbation at the QB_BB​ site and decreased PSII efficiency (Ohad and Hirschberg, 1992; Sundby et al., 1993).
Temporal concordance:
In aquatic plants and seagrasses, inhibition of PSII efficiency occurs rapidly following exposure to PSII herbicides, while partial or full recovery of PSII function is observed after removal of the stressor, consistent with a direct and reversible inhibition of QB_BB​-mediated electron transport (Macinnis-Ng and Ralph, 2003; Wilkinson et al., 2015).

Uncertainties and inconsistencies:
Uncertainties remain regarding species-specific sensitivity and compensatory responses following Q_B-site binding. Structural evidence is strong in model organisms, but quantitative linkage between binding affinity and magnitude of PSII efficiency decline varies across taxa and exposure conditions. Additionally, secondary oxidative damage may confound the direct attribution solely to primary Q_B-site inhibition.

Known modulating factors:
Modulating Factor (MF) | MF Specification | Effect(s) on the KER | Reference(s)
D1 protein genotype (psbA mutations) | Amino acid substitutions in the D1 protein affecting the QB binding niche (e.g. Ser264, Ser268 mutations) | Alters herbicide binding affinity at the QB site, leading to reduced or enhanced inhibition of QA→QB electron transfer and corresponding changes in the magnitude of PSII efficiency reduction | Ohad and Hirschberg (1992); Sundby et al. (1993); Alfonso et al. (1996); Oettmeier (1999)
Chemical binding affinity to QB | Structural differences among PSII inhibitors (e.g. diuron, atrazine, terbutryn, metribuzin) influencing QB site affinity | Higher QB binding affinity results in stronger and more rapid inhibition of PSII efficiency at lower concentrations, while lower-affinity compounds require higher doses | Tischer and Strotmann (1977); Fuerst and Michael (1991); Vermaas et al. (1984); Broser et al. (2011)
Photosystem II repair capacity | Ability to replace damaged D1 protein via de novo synthesis and PSII repair cycle | High repair capacity reduces duration and magnitude of PSII efficiency loss following QB site inhibition; limited repair capacity prolongs inhibition | Allakhverdiev et al. (2005); Wilhelm and Selmar (2011)
Species / taxonomic group | Cyanobacteria, algae, aquatic macrophytes, terrestrial plants | Sensitivity of PSII efficiency to QB-site inhibition varies among taxa due to differences in PSII structure, herbicide uptake, and repair dynamics | Broser et al. (2011); Wilkinson et al. (2015); Macinnis-Ng and Ralph (2003)
Exposure duration | Short-term pulse exposure versus sustained exposure | Short exposures often cause reversible PSII inhibition, while continuous exposure increases probability and magnitude of sustained PSII efficiency loss | Macinnis-Ng and Ralph (2003); Wilkinson et al. (2015)
Light intensity | High irradiance versus low or moderate light conditions | High light exacerbates PSII efficiency loss following QB site binding due to increased excitation pressure and photodamage; low light reduces severity of functional inhibition | Sundby et al. (1993); Wilhelm and Selmar (2011)

Quantitative understanding:
The quantitative understanding of the linkage between Q_B-site binding in the D1 protein and decreased Photosystem II (PSII) efficiency is currently considered low. Although inhibition constants and structural binding interactions have been characterized for several PSII inhibitors (Broser et al., 2011), these molecular parameters are rarely quantitatively coupled with functional endpoints such as Fv/Fm decline or oxygen evolution rates (Maxwell & Johnson, 2000; Delieu & Walker, 1981). Most studies report concentration–response relationships at the whole-PSII level rather than linking fractional Q_B-site occupancy to photochemical impairment. Furthermore, species-specific repair capacity of the D1 protein and light-dependent damage processes introduce additional variability (Alfonso et al., 1996). Consequently, the mathematical response function necessary for qAOP parameterization remains insufficiently defined.

Response-response relationship:
The response–response relationship between Q_B-site binding and decreased Photosystem II (PSII) efficiency remains insufficiently quantified. Empirically, increasing inhibitor concentration produces a sigmoidal decline in Fv/Fm and oxygen evolution rates (Maxwell & Johnson, 2000; Delieu & Walker, 1981). However, these functional responses are measured at the system level and are not directly parameterized against fractional Q_B-site occupancy (Broser et al., 2011). Variability in D1 turnover and photorepair dynamics further modifies the slope and threshold of the response curve (Alfonso et al., 1996), limiting precise quantitative extrapolation.

Time scale:
The time scale of this KER is rapid at the functional level. Q_B-site binding occurs within minutes of exposure, leading to immediate inhibition of electron transport and measurable declines in Fv/Fm and oxygen evolution (Delieu & Walker, 1981; Maxwell & Johnson, 2000). Longer-term effects depend on D1 repair dynamics and sustained exposure.

Feedback loops:
Inhibition of electron transfer at the Q_B site promotes over-reduction of Q_A and enhances charge recombination, which increases reactive oxygen species (ROS) formation under illumination (Broser et al., 2011). Elevated ROS can further damage the D1 protein, reinforcing PSII impairment through a positive feedforward loop. Conversely, photosynthetic organisms possess a repair cycle involving proteolytic removal and resynthesis of damaged D1, partially restoring PSII efficiency (Alfonso et al., 1996). The balance between ROS-mediated damage and D1 repair capacity determines the persistence and magnitude of PSII inhibition under sustained exposure.

Taxonomic applicability:
axonomic applicability: This KER applies to all oxygenic photosynthetic taxa possessing Photosystem II with a conserved D1 protein and functional Q_B binding site, including cyanobacteria, chlorophyte algae (e.g., Chlamydomonas reinhardtii), macrophytes (e.g., Lemna minor), and higher plants. The Q_B niche and its role in plastoquinone reduction are structurally conserved across these groups (Broser et al., 2011), supporting broad cross-taxon relevance.
Sex applicability: Not sex-specific. PSII structure and function are conserved in both male and female individuals of dioecious plants, and in clonal or unicellular species sex differentiation is not relevant.
Life-stage applicability: Applicable across all photosynthetically active life stages (e.g., vegetative cells, seedlings, mature leaves). Sensitivity may vary with developmental stage due to differences in D1 turnover, pigment composition, and photorepair capacity (Maxwell & Johnson, 2000), but the mechanistic linkage remains conserved.
Chemical Applicability: This KER is specifically applicable to chemicals that bind to the Q_B site of the D1 protein and inhibit plastoquinone exchange. It is strongly supported for classical PSII inhibitors, including triazines (e.g., atrazine), phenylureas (e.g., diuron), triazinones (e.g., metribuzin), and substituted ureas, which competitively occupy the Q_B niche and block electron transport (Broser et al., 2011; Alfonso et al., 1996). Applicability depends on structural compatibility with the hydrophobic Q_B binding pocket. Chemicals that impair photosynthesis via alternative mechanisms (e.g., PSI inhibitors, uncouplers, pigment synthesis inhibitors) fall outside this KER’s mechanistic domain, although they may produce similar downstream reductions in PSII efficiency through indirect pathways.

References:
Alfonso, M., Pueyo, J.J., Gaddour, K., Etienne, A.-L., Kirilovsky, D., & Picorel, R. (1996). Induced new mutation of D1 serine-268 in soybean photosynthetic cell cultures produced atrazine resistance, increased stability of S2QB− and S3QB− states, and increased sensitivity to light stress. Plant Physiology, 112(4), 1499–1508.
Broser, M., Glöckner, C., Gabdulkhakov, A., Guskov, A., Buchta, J., Kern, J., Müh, F., Dau, H., Saenger, W., & Zouni, A. (2011). Structural basis of cyanobacterial photosystem II inhibition by the herbicide terbutryn. Journal of Biological Chemistry, 286(18), 15964–15972.
Battaglino, B., Grinzato, A., & Pagliano, C. (2021). Binding properties of photosynthetic herbicides with the QB site of the D1 protein in plant Photosystem II: A combined functional and molecular docking study. Plants, 10(8), 1501.
Delieu, T., & Walker, D.A. (1981). Polarographic measurement of photosynthetic oxygen evolution by leaf discs. New Phytologist, 89(2), 165–178.
Ermakova-Gerdes, S., & Vermaas, W. (1998). Mobility of the primary electron-accepting plastoquinone QA of Photosystem II in a Synechocystis sp. PCC 6803 strain carrying mutations in the D2 protein. Biochemistry, 37(17), 5918–5924.
Jansen, M. A. K., Depka, B., Trebst, A., & Edelman, M. (1993). Engagement of specific sites in the plastoquinone niche regulates degradation of the D1 protein in Photosystem II. Journal of Biological Chemistry, 268(1), 2470–2475.
Lambreva, M. D., Russo, D., Polticelli, F., & Rea, G. (2014). Structure/function/dynamics of Photosystem II plastoquinone binding sites. Current Protein & Peptide Science, 15(4), 332–345. https://doi.org/10.2174/1389203715666140327104802
Nain-Perez, A., Barbosa, L. C. A., Maltha, C. R. A., & Tavares, W. de S. (2017). Tailoring natural abenquines to inhibit the photosynthetic electron transport through interaction with the D1 protein in Photosystem II. Journal of Agricultural and Food Chemistry, 65(4), 782–791. https://doi.org/10.1021/acs.jafc.7b04624
Ohad, N., & Hirschberg, J. (1992). Mutations in the D1 subunit of Photosystem II distinguish between quinone and herbicide binding sites. The Plant Cell, 4(3), 273–282. https://www.ncbi.nlm.nih.gov/pmc/articles/PMC160128/
Velthuys, B. R. (1981). Electron-dependent competition between plastoquinone and inhibitors for binding to Photosystem II. FEBS Letters, 126(2), 277–281. https://doi.org/10.1016/0014-5793(81)80260-8
Zobnina, V., Lambreva, M. D., Rea, G., Campi, G., Polticelli, F., & Sensi, M. (2017). The plastoquinol–plastoquinone exchange mechanism in Photosystem II: Insight from molecular dynamics simulations. Photosynthesis Research, 132(2), 131–145.
Broser, M., Glöckner, C., Gabdulkhakov, A., Guskov, A., Buchta, J., Kern, J., Müh, F., Dau, H., Saenger, W. and Zouni, A. (2011). Structural basis of cyanobacterial photosystem II inhibition by the herbicide terbutryn. Journal of Biological Chemistry, 286(18), 15964–15972.
Fuerst, E.P. and Michael, A.N. (1991). Interactions of herbicides with photosynthetic electron transport. Weed Science, 39(3), 458–464.
Macinnis-Ng, C.M.O. and Ralph, P.J. (2003). Short-term response and recovery of Zostera capricorni photosynthesis after herbicide exposure. Aquatic Botany, 76(1), 1–15.
Ohad, N. and Hirschberg, J. (1992). Mutations in the D1 subunit of photosystem II distinguish between quinone and herbicide binding sites. Plant Cell, 4(3), 273–282.
Oettmeier, W. (1999). Herbicide resistance and supersensitivity in photosystem II. Cellular and Molecular Life Sciences, 55(10), 1255–1277.
Sundby, C., Chow, W.S. and Anderson, J.M. (1993). Effects on Photosystem II function, photoinhibition, and plant performance of the spontaneous mutation of serine-264 in the photosystem II reaction center D1 protein in triazine-resistant Brassica napus L. Plant Physiology, 103(1), 105–113.
Tischer, W. and Strotmann, H. (1977). Relationship between inhibitor binding by chloroplasts and inhibition of photosynthetic electron transport. Biochimica et Biophysica Acta (Bioenergetics), 460(1), 113–125.
Vermaas, W.F., Renger, G. and Arntzen, C.J. (1984). Herbicide/quinone binding interactions in photosystem II. Zeitschrift für Naturforschung C, 39(5), 368–373.
Wilkinson, A.D., Collier, C.J., Flores, F. and Negri, A.P. (2015). Acute and additive toxicity of ten photosystem-II herbicides to seagrass. Scientific Reports, 5, 17443.
Zimmermann, K., Heck, M., Frank, J., Kern, J., Vass, I. and Zouni, A. (2006). Herbicide binding and thermal stability of photosystem II isolated from Thermosynechococcus elongatus. Biochimica et Biophysica Acta (Bioenergetics), 1757(2), 106–114.